USP28
Organism: Homo sapiens
Identifier: Q96RU2
Protein name: Ubiquitin carboxyl-terminal hydrolase 28

Regulation collected from pathway and interaction resources:
1. ATM (Serine-protein kinase ATM) activates (majority of sources) or inhibits USP28 [HPRD, PhosphoSite, REACH, SIGNOR, SPIKE, iPTMnet, phosphoELM; PMID 16901786, 34611298, 31938050]
2. ATR (Serine/threonine-protein kinase ATR) activates USP28 [SIGNOR, SPIKE; PMID 31938050, 17478428]
3. JUN (Transcription factor Jun) induces transcription of USP28 [GOA; PMID 24623306]
4. Phosphorylation at Ser67 by ATM [HPRD, PhosphoSite, SIGNOR, phosphoELM; PMID 31938050]; ATR [PhosphoSite, SIGNOR; PMID 31938050]
5. Phosphorylation at Ser495 by ATM [PhosphoSite, SIGNOR; PMID 31938050]
6. Phosphorylation at Ser714 by ATM [HPRD, PhosphoSite, REACH, SIGNOR, phosphoELM; PMID 31938050]; ATR [PhosphoSite, SIGNOR; PMID 31938050]
7. Phosphorylation at Ser720 by ATM [PhosphoSite]
8. Binding partners, no direction known: MDC1 [HPRD, SPIKE; PMID 16901786]; SUMO2 [HINT, Lit-BM-17; PMID 19615732, 26268556]; TP53 [BioGRID, HINT; PMID 27371829, 22653443]; TP53BP1 [HPRD, SPIKE; PMID 16901786]; UBC [BioGRID, HINT, Lit-BM-17; PMID 25359778, 32963944, 19850743, 26268556, 29131570, 29576527, 30926242, 30926243, 34129829, 22626734]

Intercellular roles and location: intracellular